Dimethoate
Homo sapiens, Comparative Toxicogenomics Database, MeSH D004117

Dimethoate results in increased expression of mRNA:
- CCL2, CNST, GULP1, KLF9, TBX3, TGOLN2, ZNF676 (PMID 23397585)
- CHRM3 (PMID 15033005)

Dimethoate results in decreased activity of protein:
- ACHE (PMID 16112538)
- BCHE (PMID 19793545)
- ESR1 (PMID 22562034)

Dimethoate results in decreased phosphorylation of protein:
- AKT2, MAPK1 (PMID 23994500)

Dimethoate results in increased secretion of protein:
- CXCL8, IL1B (PMID 23994500)

Dimethoate results in increased activity of protein:
- CAT (PMID 20077558)

Dimethoate results in increased expression of protein:
- CD86 (PMID 23994500)

Dimethoate results in decreased expression of mRNA:
- ID3 (PMID 23397585)

Dimethoate results in decreased secretion of protein:
- IL10 (PMID 23994500)

Interactions in context:
- pralidoxime inhibits the reaction [Dimethoate results in decreased activity of ACHE protein] (PMID 16112538, 19917271)
- [Maneb co-treated with mancozeb co-treated with iprodione co-treated with enilconazole co-treated with Chlorpyrifos co-treated with Diazinon co-treated with Dimethoate] results in decreased expression of ALDH2 mRNA (PMID 34830855)
- [Maneb co-treated with mancozeb co-treated with iprodione co-treated with enilconazole co-treated with Chlorpyrifos co-treated with Diazinon co-treated with Dimethoate] results in decreased expression of and results in decreased activity of ALDH2 protein (PMID 34830855)
- Dimethoate inhibits the reaction [Aldosterone results in increased expression of ALPL mRNA] (PMID 29149346)
- Ascorbic Acid inhibits the reaction [Dimethoate results in increased activity of CAT protein] (PMID 20077558)
- Vitamin E inhibits the reaction [Dimethoate results in increased activity of CAT protein] (PMID 20077558)
- [Maneb co-treated with mancozeb co-treated with iprodione co-treated with enilconazole co-treated with Chlorpyrifos co-treated with Diazinon co-treated with Dimethoate] results in increased expression of H2AX protein (PMID 34830855)
- Dimethoate inhibits the reaction [Aldosterone affects the localization of NR3C2 protein] (PMID 29149346)
- Dimethoate inhibits the reaction [Aldosterone results in increased activity of NR3C2 protein] (PMID 29149346)

Effects on cell and tissue processes:
- [Maneb co-treated with mancozeb co-treated with iprodione co-treated with enilconazole co-treated with Chlorpyrifos co-treated with Diazinon co-treated with Dimethoate] affects acetaldehyde metabolic process, in Bone Marrow, Mesenchymal Stem Cells, Cells, Cultured (PMID 34830855)
- [[Maneb co-treated with mancozeb co-treated with iprodione co-treated with enilconazole co-treated with Chlorpyrifos co-treated with Diazinon co-treated with Dimethoate] affects acetaldehyde metabolic process] which results in increased abundance of Acetaldehyde, in Bone Marrow, Mesenchymal Stem Cells, Cells, Cultured (PMID 34830855)
- [Maneb co-treated with mancozeb co-treated with iprodione co-treated with enilconazole co-treated with Chlorpyrifos co-treated with Diazinon co-treated with Dimethoate] results in decreased cell population proliferation, in Bone Marrow, Mesenchymal Stem Cells, Cells, Cultured (PMID 34830855)
- [Maneb co-treated with mancozeb co-treated with iprodione co-treated with enilconazole co-treated with Chlorpyrifos co-treated with Diazinon co-treated with Dimethoate] results in increased cellular senescence, in Bone Marrow, Mesenchymal Stem Cells, Cells, Cultured (PMID 34830855)
- Dimethoate results in decreased dendritic cell dendrite, in Monocytes, Cell Line, Tumor (PMID 23994500)
- [Maneb co-treated with mancozeb co-treated with iprodione co-treated with enilconazole co-treated with Chlorpyrifos co-treated with Diazinon co-treated with Dimethoate] results in increased DNA catabolic process, endonucleolytic, in Bone Marrow, Mesenchymal Stem Cells, Cells, Cultured (PMID 34830855)
- [[Maneb co-treated with mancozeb co-treated with iprodione co-treated with enilconazole co-treated with Chlorpyrifos co-treated with Diazinon co-treated with Dimethoate] results in increased DNA catabolic process, endonucleolytic] which results in increased expression of H2AX protein, in Bone Marrow, Mesenchymal Stem Cells, Cells, Cultured (PMID 34830855)
- Dimethoate inhibits the reaction [Aldosterone results in increased mineralocorticoid receptor signaling pathway], in Muscle, Smooth, Vascular, Cells, Cultured (PMID 29149346)
- Dimethoate inhibits the reaction [Aldosterone results in increased negative regulation of cell population proliferation], in Liver, Cell Line, Tumor (PMID 29149346)
- Dimethoate affects steroid metabolic process, in Adrenal Cortex, Cell Line, Tumor (PMID 38176580)
- [Dimethoate affects steroid metabolic process] which results in decreased abundance of Androstenedione, in Adrenal Cortex, Cell Line, Tumor (PMID 38176580)
- [Dimethoate affects steroid metabolic process] which results in decreased abundance of Cortodoxone, in Adrenal Cortex, Cell Line, Tumor (PMID 38176580)
- [Dimethoate affects steroid metabolic process] which results in increased abundance of Pregnenolone, in Adrenal Cortex, Cell Line, Tumor (PMID 38176580)
- CGA protein inhibits the reaction [Dimethoate results in decreased testosterone biosynthetic process], in Testis, Cells, Cultured (PMID 19579042)
